Pathway figure: Targeting the DNA Damage Response and DNA Repair Pathways to Enhance Radiosensitivity in Colorectal Cancer
Paper: Targeting the DNA Damage Response and DNA Repair Pathways to Enhance Radiosensitivity in Colorectal Cancer. Siyao Deng, et al. Cancers (Basel). 2022 Oct;14(19):4874. PMC9561988, F1
Automatic matches of the figure's words to Homo sapiens gene names (unchecked): CDK4, PARP1, SSB, MDM2, XRCC1, CDK2, ATM, CDC25A, XRCC4, WEE1, ATR, CDC25C, BRCA2, RAD51

Caption: Schematic diagram of ionizing radiation (IR)-induced DNA damage response and DNA repair. Cell-cycle checkpoints are activated in response to IR-induced DNA damage. ATM kinase is activated primarily by DNA double-strand breaks (DSBs) and mediates the initial response to DSBs as well as cell-cycle arrest through activation of CHK2. P53 activates the G1/S checkpoint via p21 to promote DNA repair or to induce apoptosis or senescence. DNA single-strand breaks (SSBs) activate ATR kinase, which in turn activates the S-phase checkpoint and G2/M checkpoint through the action of CHK1 and WEE1. The base excision repair (BER) repairs SSBs and base damage with fast kinetics. Non-homologous end-joining (NHEJ) repairs most direct 2-ended IR-induced DSBs and is the main pathway to repair DSBs in the G1 phase. Homologous recombination (HR) is essential for the repair of complicated DSBs and can only function in the presence of sister chromatids during the S and G2 phase.
